Families of one transporter superfamily:

1.H.2 - The Invertebrate PMP22-Claudin (Claudin2) Family

This is Adhesion-like Protein (AP) Superfamily (Transporter Classification Database).